Regulon: CelR regulon
Species: Streptococcus gordonii str. Challis substr. CH1
Database: RegPrecise 3
Biological process: Cellobiose utilization
Effector: CelB, cellobiose-specific PTS component EIIB; HPr, phosphocarrier protein
Regulator family: BglG
Regulator locus tag: SGO_1579
Regulog: CelR - Streptococcaceae
Regulator type: Transcription factor
Regulation mode: repressor
Size: 6 genes in 2 operons
Method: comparative genomics reconstruction; positions are relative to the first gene's start codon

Regulated operons:
- bglA. Site: TTTCCGTTTCGATATGGAAA at -89 (score 5.9). Genes: bglA (SGO_1582): 6-phospho-beta-glucosidase (EC 3.2.1.86).
- celB-celR-celA-PF06570-celD. Site: TTTCCGTTTCGATACGGAAA at -96 (score 6.3). Genes: celB (SGO_1580): Cellobiose-specific PTS, component EIIB; celR (SGO_1579): Cellobiose utilization transcriptional regulator CelR, BglG family; celA (SGO_1578): Cellobiose-specific PTS, component EIIA; PF06570 (SGO_1577): Hypothetical membrane protein, PF06570 family; celD (SGO_1576): Cellobiose-specific PTS, component EIIC.
